Glutathione biosynthesis in Pseudomonas aeruginosa (strain UCBPP-PA14)

Class: Sulfur metabolism

Sub-pathway: glutathione from L-cysteine and L-glutamate
Step 1 of 2: Glutamate--cysteine ligase, gene gshA (PA14_68730), UniProt Q02EG1, EC 6.3.2.2
  L-cysteine + L-glutamate + ATP = gamma-L-glutamyl-L-cysteine + ADP + phosphate + H(+) [RHEA:13285]
  Evidence for the pathway: by sequence model
